# prostaglandin D2(1-)
Type: small molecule
Organism: Homo sapiens
Identifier: CHEBI:57406

Targets:
1. prostaglandin D2(1-) (small molecule) up-regulates the activity of PTGDR by chemical activation. PMID 31160049